L-alanine biosynthesis in Escherichia coli (strain K12)

Class: Amino-acid biosynthesis

Member: Glutamate-pyruvate aminotransferase AlaA, gene alaA (b2290), UniProt P0A959, EC 2.6.1.2
  pyruvate + L-glutamate => L-alanine + 2-oxoglutarate [RHEA:19453] PMID:20729367
  Cofactors: pyridoxal 5'-phosphate
  Location: Cytoplasm
  Evidence for the pathway: experimental (PMID:20729367)
Member: Glutamate-pyruvate aminotransferase AlaC, gene alaC (b2379), UniProt P77434, EC 2.6.1.2
  pyruvate + L-glutamate => L-alanine + 2-oxoglutarate [RHEA:19453] PMID:20729367
  Cofactors: pyridoxal 5'-phosphate
  Location: Cytoplasm
  Function: Involved in the biosynthesis of alanine (PubMed:20729367). Catalyzes the transamination of pyruvate by glutamate, leading to the formation of L-alanine and 2-oxoglutarate. Is also able to catalyze the reverse reaction (PubMed:20729367).
  Evidence for the pathway: experimental (PMID:20729367)
